VEGFB
Organism: Homo sapiens
Identifier: P49765
Protein name: Vascular endothelial growth factor B

Regulation collected from pathway and interaction resources:
1. FLT1 (Vascular endothelial growth factor receptor 1) acts on VEGFB [BioGRID, CellCall, CellPhoneDB, HINT, HPRD, PhosphoPoint, Wang; PMID 10409677, 20501651, 9751730]
2. Signalling regulators without a cited paper, each activates VEGFB: EPAS1, ETS1, FOS, HIF1A, JUN, MYC, NFKB1, RELA, STAT1, STAT3 [Wang]
3. STAT3 (Signal transducer and activator of transcription 3) induces transcription of VEGFB [KEGG, TRRUST, DoRothEA confidence A; PMID 16899623, 21731766]
4. EPAS1 (Endothelial PAS domain-containing protein 1) regulates transcription of VEGFB [PAZAR; PMID 20061373]
5. FOXM1 (Forkhead box protein M1) induces transcription of VEGFB [TRRUST, DoRothEA confidence D; PMID 21860419]
6. FOXO3 (Forkhead box protein O3) induces transcription of VEGFB [TRRUST, DoRothEA confidence D; PMID 21860419]
7. HDGF (Hepatoma-derived growth factor) induces transcription of VEGFB [TRRUST; PMID 14662017]
8. HIF1A (Hypoxia-inducible factor 1-alpha) induces transcription of VEGFB [KEGG, TRRUST, DoRothEA confidence A; PMID 21731766]
9. TEAD4 (Transcriptional enhancer factor TEF-3) induces transcription of VEGFB [ExTRI, NTNU.Curated; PMID 21169295]
10. WT1 (Wilms tumor protein) induces transcription of VEGFB [TRRUST, DoRothEA confidence D; PMID 17127464]
11. YY1 (Transcriptional repressor protein YY1) induces transcription of VEGFB [TRRUST, DoRothEA confidence D; PMID 20660740]
12. hsa-miR-5194 targets the mRNA of VEGFB [miRTarBase; PMID 37215458]
13. Small molecules without a cited paper, each acts on VEGFB: 216239, 216326 [CancerDrugsDB]
14. Binding partners, no direction known: KLHL12 [HuRI, IntAct; PMID 32296183]; VEGFA [HPRD, Lit-BM-17; PMID 8702615, 25241761, 26186194]; VEGFB [DIP, HINT, HPRD; PMID 8702615, 16616187, 18930733, 20501651]

Intercellular roles and location: extracellular, intracellular, ligand, secreted
SignaLink pathways: Receptor tyrosine kinase